MIBiG BGC0002577: lactococcin G

Organism: Lactococcus lactis (NCBI taxon 1358)
Biosynthetic class: ribosomal, RiPP
Locus: FJ938036.1, positions 1-4918. Evidence linking the locus to the compound: Enzymatic assays
Annotation: completeness unknown, quality questionable.

Compounds
- lactococcin G

Genes, in cluster order
- lagA (ACR43769.1): lactococcin G alpha peptide. predicted role: biosynthetic; domains Antimicrobial17
- lagB (ACR43770.1): lactococcin G beta peptide. predicted role: biosynthetic; domains LcnG-beta
- lagC (ACR43771.1): immunity protein lactococcin G
- lagD (ACR43772.1): ABC-transporter. predicted role: biosynthetic; domains Peptidase_C39, TIGR01193
- lagE (ACR43773.1): putative bacteriocin secretion protein

References: PMID 8586245, doi:10.1128/AEM.02600-09